Pathway: D-glycero-D-manno-heptose 7-phosphate biosynthesis
Organism: Proteus mirabilis (strain HI4320)

Class: Carbohydrate biosynthesis

Sub-pathway: D-glycero-alpha-D-manno-heptose 7-phosphate and D-glycero-beta-D-manno-heptose 7-phosphate from sedoheptulose 7-phosphate
Step 1 of 1: Phosphoheptose isomerase, gene gmhA (PMI0349), UniProt B4EUT1, EC 5.3.1.28
  2 D-sedoheptulose 7-phosphate = D-glycero-alpha-D-manno-heptose 7-phosphate + D-glycero-beta-D-manno-heptose 7-phosphate [RHEA:27489]
  Cofactors: Zn(2+)
  Location: Cytoplasm
  Evidence for the pathway: by sequence model
